Hgf (MGI:MGI:96079)
Organism: Mus musculus
Type: Gene Ontology causal activity model

Annotated activities:
- Hgf acts causally upstream of or within positive regulation of interleukin-10 production [direct assay: PMID 21072211]
- Hgf acts causally upstream of or within hepatocyte growth factor receptor signaling pathway [direct assay: PMID 15314156, PMID 21072211]
- Hgf acts causally upstream of or within negative regulation of extrinsic apoptotic signaling pathway via death domain receptors [direct assay: PMID 15314156]
- Hgf acts causally upstream of or within regulation of p38MAPK cascade [direct assay: PMID 23994610]
- Hgf acts causally upstream of or within negative regulation of interleukin-6 production [direct assay: PMID 21072211]
- Hgf acts causally upstream of or within myoblast proliferation (acts on population of skeletal muscle satellite cell) [direct assay: PMID 11061428]
- Hgf acts causally upstream of or within epithelial cell proliferation [direct assay: PMID 15314156]
- Hgf acts causally upstream of or within cell morphogenesis [direct assay: PMID 12130561]
- Hgf acts causally upstream of or within liver development [direct assay: PMID 16880525]
- Hgf acts causally upstream of or within positive regulation of MAPK cascade [direct assay: PMID 15314156]
- Hgf acts causally upstream of or within negative regulation of inflammatory response [direct assay: PMID 21072211]
- Hgf acts causally upstream of or within negative regulation of peptidyl-serine phosphorylation [direct assay: PMID 21072211]
- Hgf acts causally upstream of or within regulation of branching involved in salivary gland morphogenesis by mesenchymal-epithelial signaling [sequence orthology: GO_REF:0000008]